LAMTOR5 (late endosomal/lysosomal adaptor, MAPK and MTOR activator 5)
Homo sapiens, CollecTRI2

Regulator class: other regulator or complex
Content: signed links from curated resources and from text mining of abstracts (ExTRI2); counts in brackets are statements of an increase or a decrease

Activated targets (3):
- S100A4 (S100 calcium binding protein A4): SIGNOR (2 up, 0 down); PMID 22740693
- CXCL8 (C-X-C motif chemokine ligand 8): GOA; PMID 21343296
- LIN28B (lin-28 RNA binding posttranscriptional regulator B): SIGNOR (2 up, 0 down); PMID 23494474
